# BioQ regulon

Organism: Corynebacterium aurimucosum ATCC 700975
Source: RegPrecise 3
Regulator type: Transcription factor
Regulation mode: repressor
Size: 4 genes in 2 operons
Method: comparative genomics reconstruction; positions are relative to the first gene's start codon

Regulated operons:
Operon bioY-bioM-bioN
  Site: CTTGAACAGTGTTCAAA at 3 (score 5.6)
  bioY (cauri_1503): Substrate-specific component BioY of biotin ECF transporter
  bioM (cauri_1504): ATPase component BioM of energizing module of biotin ECF transporter
  bioN (cauri_1505): Transmembrane component BioN of energizing module of biotin ECF transporter
Operon bioB
  Site: CTTGAACGGTGTTCAAG at -30 (score 6)
  bioB (cauri_0069): Biotin synthase (EC 2.8.1.6)

Biological process: Biotin biosynthesis
Effector: Biotin
Regulator family: TetR
Regulator locus tag: cauri_1629
Regulog: BioQ - Corynebacteriaceae
